A compound

Properties
- Formula: C19H22N8O6S2
- Exact mass: 522.1104
- Mol weight: 522.56

Name of this compound: Cefoselis
KEGG compound C11210

Comment
- Same as: D07646

Cross-references
- CAS: 122841-10-5
- PubChem: 13390
- NIKKAJI: J596.928J
